TRIM51 (SPRY domain containing 5)
Signalling relations curated in SPIKE. Organism: Homo sapiens.

- Interacts with: MAGEA11 (IP) [PMID 16189514]; SPRY2 (IP) [PMID 16189514]; RNF40 (IP) [PMID 16189514]